etiron
Mus musculus, Comparative Toxicogenomics Database, MeSH C007687

Interactions in context:
- etiron promotes the reaction [Zinc deficiency results in increased expression of IREB2 protein] (PMID 18073202)
- etiron promotes the reaction [Zinc deficiency results in increased expression of TFRC protein] (PMID 18073202)
- etiron promotes the reaction [Streptozocin results in increased expression of TNF protein] (PMID 15892581)
